domoic acid biosynthetic gene cluster from Pseudo-nitzschia multiseries (MIBiG BGC0001949)

Organism: Pseudo-nitzschia multiseries (NCBI taxon 37319)
Biosynthetic class: other
Locus: MH202990.1
Annotation: completeness unknown, quality questionable.

Compounds
domoic acid: C15H21NO6, 311.1369 Da; SMILES C[C@H](/C=C/C=C(/C)\[C@H]1CN[C@@H]([C@H]1CC(=O)O)C(=O)O)C(=O)O; database ids pubchem:5282253

Genes, in cluster order
dabA (AYD91073.1; 482 aa, - strand): DabA
dabB (AYD91072.1; 249 aa, + strand): DabB
dabC (AYD91075.1; 373 aa, - strand): DabC. predicted role: biosynthetic, additional; domains 2OG-FeII_Oxy
dabD (AYD91074.1; 559 aa, + strand): DabD. predicted role: biosynthetic, additional; domains p450

References: PMID 30262498